Reaction: alpha-D-glucose (MNXM1105027) + O-sinapoylcholine (MNXM2431) = 1-O-(trans-sinapoyl)-beta-D-glucose (MNXM1106720) + choline (MNXM90)
Mass and charge balanced.

The same reaction in each source database:
- ModelSEED: Sinapine + alpha-D-Glucose = Choline + 1-O-Sinapoyl-beta-D-glucose

Names: 1-O-(4-Hydroxy-3,5-dimethoxycinnamoyl)-beta-D-glucose:choline 1-O-(4-Hydroxy-3,5-dimethoxycinnamoyl)transferase; R03075; sinapoylglucose--choline O-sinapoyltransferase
EC numbers: 2.3.1.91 (sinapoylglucose--choline O-sinapoyltransferase)
Source identifiers: ModelSEED rxn15390
MetaNetX MNXR173327
